# CCNY
Type: protein
Organism: Homo sapiens
Identifier: Q8ND76
Protein name: Cyclin-Y

Curated causal relations that act on it:
AMPK (complex: PRKAB2, PRKAG1, PRKAA2, PRKAA1, PRKAG3, PRKAG2, PRKAB1) up-regulates the activity of CCNY by phosphorylation at Ser326 (SARKRSAsADNLTLP).
  Evidence (PMID 32723157; Homo sapiens): Our in vitro and cellular analyses supported the mass spectrometry data that implicated serine 326 (S326) as the phospho-acceptor site on CCNY by AMPK.  Mechanistically the S326 phosphorylation by AMPK promotes the interaction of CCNY with CDK16, which in turn autophosphorylates S336, which serves as a marker for active CCNY-CDK16

PRKAA1 (5'-AMP-activated protein kinase catalytic subunit alpha-1) up-regulates the activity of CCNY by phosphorylation at Ser326 (SARKRSAsADNLTLP).
  Evidence (PMID 32723157): Our in vitro and cellular analyses supported the mass spectrometry data that implicated serine 326 (S326) as the phospho-acceptor site on CCNY by AMPK.  Mechanistically the S326 phosphorylation by AMPK promotes the interaction of CCNY with CDK16, which in turn autophosphorylates S336, which serves as a marker for active CCNY-CDK16

CDK1 (Cyclin-dependent kinase 1) down-regulates the activity of CCNY by phosphorylation.
  Evidence (PMID 30154440; Homo sapiens): Therefore, CDK1 may trigger CFP1 degradation through some indirect mechanisms rather than CFP1 phosphorylation. This result suggests that, although CDK1 triggers both phosphorylation and degradation of CFP1 protein, phosphorylation of CFP1 by CDK1 is not a prerequisite for its degradation during cell division.

CDK14 (Cyclin-dependent kinase 14) destabilizes CCNY by phosphorylation at Ser71 (RASTIFLsKSQTDVR), Ser73 (STIFLSKsQTDVREK).
  Evidence (PMID 24794231; Homo sapiens, Hep-G2 cell): Phosphorylation of cyclin Y by CDK14 induces its ubiquitination and degradation Phosphorylation of CCNY at Serines 71 and 73 creates a putative phospho-degron that controls its association with an SCF complex

CyclinY/CDK14 (complex: CDK14, CCNY) destabilizes CCNY by phosphorylation at Ser73 (STIFLSKsQTDVREK), Ser71 (RASTIFLsKSQTDVR).
  Evidence (PMID 24794231; Homo sapiens, Hep-G2 cell): Phosphorylation of cyclin Y by CDK14 induces its ubiquitination and degradation Phosphorylation of CCNY at Serines 71 and 73 creates a putative phospho-degron that controls its association with an SCF complex